Organism: Homo sapiens

Regulation collected from pathway and interaction resources:
- AR (Androgen receptor) regulates transcription of [this gene product] [HTRIdb; PMID 20610535]

Intercellular roles and location: cell surface, intracellular, receptor, transmembrane, transporter

Target: SLC12A8
Identifier: A0AV02
Protein name: Solute carrier family 12 member 8